Reaction: melibiose + alpha-D-galactosyl-(1->3)-1D-myo-inositol = myo-inositol + (2R,3R,4S,5S,6R)-6-[[(2S,3R,4S,5R,6R)-3,4,5-Trihydroxy-6-[[(2S,3R,4S,5R,6R)-3,4,5-trihydroxy-6-(hydroxymethyl)oxan-2-yl]oxymethyl]oxan-2-yl]oxymethyl]oxane-2,3,4,5-tetrol
Mass and charge balanced.
Compounds:
- melibiose (MNXM1103965; chebi:28053), C12H22O11, charge 0, SMILES OC[C@H]1O[C@H](OC[C@H]2OC(O)[C@H](O)[C@@H](O)[C@@H]2O)[C@H](O)[C@@H](O)[C@H]1O
- alpha-D-galactosyl-(1->3)-1D-myo-inositol (MNXM1371206; chebi:17505), C12H22O11, charge 0, SMILES OC[C@H]1O[C@H](O[C@@H]2[C@@H](O)[C@H](O)[C@@H](O)[C@H](O)[C@@H]2O)[C@H](O)[C@@H](O)[C@H]1O
- myo-inositol (MNXM1105941; chebi:17268), C6H12O6, charge 0, SMILES O[C@H]1[C@H](O)[C@@H](O)[C@H](O)[C@@H](O)[C@H]1O
- (2R,3R,4S,5S,6R)-6-[[(2S,3R,4S,5R,6R)-3,4,5-Trihydroxy-6-[[(2S,3R,4S,5R,6R)-3,4,5-trihydroxy-6-(hydroxymethyl)oxan-2-yl]oxymethyl]oxan-2-yl]oxymethyl]oxane-2,3,4,5-tetrol (MNXM41030; chebi:155215), C18H32O16, charge 0, SMILES OC[C@H]1O[C@H](OC[C@H]2O[C@H](OC[C@H]3O[C@@H](O)[C@H](O)[C@@H](O)[C@@H]3O)[C@H](O)[C@@H](O)[C@H]2O)[C@H](O)[C@@H](O)[C@H]1O

The same reaction in each source database:
- ModelSEED: Galactinol + Melibiose = L-Inositol + Manninotriose

Names: RXN-8433.c; RXN-8433; rxn1359_m
EC numbers: 2.4.2.-
Source identifiers: ModelSEED rxn24920, ModelSEED rxn31907
MetaNetX MNXR197530
